HP1
Organism: Homo sapiens
Source: Phosphatome, family

Members (12):
1. BPGM, PFKFB1, PFKFB2, PFKFB3, PFKFB4, PGAM1, PGAM2, PGAM4, PGAM5, TIGAR, UBASH3A, UBASH3B